MNXR115269: crossover junction endodeoxyribonuclease

Reaction: DNA combined with exogenous DNA to form a recombinational junction (MNXM17359) + H2O (WATER) = resolution of recombinational junction formation of two intact strands (MNXM21548)
Not balanced or not checked.
Compounds:
- DNA combined with exogenous DNA to form a recombinational junction (MNXM17359; metacycM:DNA-Combined-With-Exogenous-DNA)
- H2O (WATER; mnx:WATER), H2O, charge 0, SMILES [H]O[H]
- resolution of recombinational junction formation of two intact strands (MNXM21548; metacycM:Resolution-of-Recombinational-Junction)
EC numbers: 3.1.21.10 (crossover junction endodeoxyribonuclease); 3.1.22.4 (Transferred entry: 3.1.21.10)

The same reaction in each source database:
- MetaCyc 3.1.22.4-RXN: DNA combined with exogenous DNA to form a recombinational junction + H2O => resolution of recombinational junction formation of two intact strands
- ModelSEED rxn46517: H2O + DNA-Combined-With-Exogenous-DNA = Resolution-of-Recombinational-Junction
